Pathway: peptidoglycan biosynthesis
Organism: Cereibacter sphaeroides (strain ATCC 17023 / DSM 158 / JCM 6121 / CCUG 31486 / LMG 2827 / NBRC 12203 / NCIMB 8253 / ATH 2.4.1.) (Rhodobacter sphaeroides)

Class: Cell wall biogenesis

Member: D-alanine--D-alanine ligase, gene ddl (RHOS4_06980), UniProt Q3J4L8, EC 6.3.2.4
  2 D-alanine + ATP = D-alanyl-D-alanine + ADP + phosphate + H(+) [RHEA:11224]
  Cofactors: Mg(2+), Mn(2+)
  Location: Cytoplasm
  Evidence for the pathway: by sequence model
Member: Phospho-N-acetylmuramoyl-pentapeptide-transferase, gene mraY (RHOS4_06880), UniProt Q3J4M8, EC 2.7.8.13
  UDP-N-acetyl-alpha-D-muramoyl-L-alanyl-gamma-D-glutamyl-meso-2,6-diaminopimeloyl-D-alanyl-D-alanine + di-trans,octa-cis-undecaprenyl phosphate = di-trans,octa-cis-undecaprenyl diphospho-N-acetyl-alpha-D-muramoyl-L-alanyl-D-glutamyl-meso-2,6-diaminopimeloyl-D-alanyl-D-alanine + UMP [RHEA:28386]
  Cofactors: Mg(2+)
  Location: Cell inner membrane; Multi-pass membrane protein
  Evidence for the pathway: by sequence model
Member: UDP-N-acetylglucosamine 1-carboxyvinyltransferase, gene murA (RHOS4_22390), UniProt Q3J077, EC 2.5.1.7
  phosphoenolpyruvate + UDP-N-acetyl-alpha-D-glucosamine = UDP-N-acetyl-3-O-(1-carboxyvinyl)-alpha-D-glucosamine + phosphate [RHEA:18681]
  Location: Cytoplasm
  Evidence for the pathway: by sequence model
Member: UDP-N-acetylenolpyruvoylglucosamine reductase, gene murB (RHOS4_06970), UniProt Q3J4L9, EC 1.3.1.98
  UDP-N-acetyl-alpha-D-muramate + NADP(+) = UDP-N-acetyl-3-O-(1-carboxyvinyl)-alpha-D-glucosamine + NADPH + H(+) [RHEA:12248]
  Cofactors: FAD
  Location: Cytoplasm
  Evidence for the pathway: by sequence model
Member: UDP-N-acetylmuramate--L-alanine ligase, gene murC (RHOS4_06950), UniProt Q3J4M1, EC 6.3.2.8
  UDP-N-acetyl-alpha-D-muramate + L-alanine + ATP = UDP-N-acetyl-alpha-D-muramoyl-L-alanine + ADP + phosphate + H(+) [RHEA:23372]
  Location: Cytoplasm
  Function: Cell wall formation.
  Evidence for the pathway: by sequence model
Member: UDP-N-acetylmuramoylalanine--D-glutamate ligase, gene murD (RHOS4_06900), UniProt Q3J4M6, EC 6.3.2.9
  UDP-N-acetyl-alpha-D-muramoyl-L-alanine + D-glutamate + ATP = UDP-N-acetyl-alpha-D-muramoyl-L-alanyl-D-glutamate + ADP + phosphate + H(+) [RHEA:16429]
  Location: Cytoplasm
  Evidence for the pathway: by sequence model
Member: UDP-N-acetylglucosamine--N-acetylmuramyl-(pentapeptide) pyrophosphoryl-undecaprenol N-acetylglucosamine transferase, gene murG (RHOS4_06940), UniProt Q3J4M2, EC 2.4.1.227
  di-trans,octa-cis-undecaprenyl diphospho-N-acetyl-alpha-D-muramoyl-L-alanyl-D-glutamyl-meso-2,6-diaminopimeloyl-D-alanyl-D-alanine + UDP-N-acetyl-alpha-D-glucosamine = di-trans,octa-cis-undecaprenyl diphospho-[N-acetyl-alpha-D-glucosaminyl-(1->4)]-N-acetyl-alpha-D-muramoyl-L-alanyl-D-glutamyl-meso-2,6-diaminopimeloyl-D-alanyl-D-alanine + UDP + H(+) [RHEA:31227]
  Location: Cell inner membrane; Peripheral membrane protein; Cytoplasmic side
  Function: Cell wall formation. Catalyzes the transfer of a GlcNAc subunit on undecaprenyl-pyrophosphoryl-MurNAc-pentapeptide (lipid intermediate I) to form undecaprenyl-pyrophosphoryl-MurNAc-(pentapeptide)GlcNAc (lipid intermediate II).
  Evidence for the pathway: by sequence model
Member: Glutamate racemase, gene murI (RHOS4_15400), UniProt Q3J276, EC 5.1.1.3
  L-glutamate = D-glutamate [RHEA:12813]
  Evidence for the pathway: by sequence model
